Organism: Arabidopsis thaliana
Source: PlantRegMap (part 1 of 3)

Targets (1126):
- AT1G01225, NC domain-containing protein-like protein: ChIP-seq (seedling)
- AT1G01500, Erythronate-4-phosphate dehydrogenase family protein: ChIP-seq (seedling)
- AN (AT1G01510), NAD(P)-binding Rossmann-fold superfamily protein: ChIP-seq (seedling)
- RA-5 (AT1G02130), RAS 5: ChIP-seq (seedling)
- AT1G02260, Divalent ion symporter: ChIP-seq (seedling)
- IMPA-6 (AT1G02690), importin alpha isoform 6: ChIP-seq (seedling)
- AT1G02990, uncharacterized protein: ChIP-seq (seedling)
- AT1G03140, splicing factor Prp18 family protein: ChIP-seq (seedling)
- AT1G03200, uncharacterized protein: ChIP-seq (seedling)
- ATDUF1 (AT1G03300), agenet domain protein (DOMAIN OF UNKNOWN FUNCTION 724 1): ChIP-seq (seedling)
- DBE1 (AT1G03310), debranching enzyme 1: ChIP-seq (seedling)
- AT1G03370, C2 calcium/lipid-binding and GRAM domain containing protein: ChIP-seq (seedling)
- AT1G03510, Tetratricopeptide repeat (TPR)-like superfamily protein: ChIP-seq (seedling)
- NAF1 (AT1G03530), nuclear assembly factor 1: ChIP-seq (seedling)
- AT1G03540, Pentatricopeptide repeat (PPR-like) superfamily protein: ChIP-seq (seedling)
- GBF4 (AT1G03970), G-box binding factor 4: ChIP-seq (seedling)
- AT1G04560, AWPM-19-like family protein: ChIP-seq (seedling)
- AT1G04960, golgin family A protein (DUF1664): ChIP-seq (seedling)
- AT1G04970, lipid-binding serum glycoprotein family protein: ChIP-seq (seedling)
- AT1G05070, transmembrane protein, putative (DUF1068): ChIP-seq (seedling)
- AT1G05080, F-box/RNI-like/FBD-like domains-containing protein: ChIP-seq (seedling)
- AT1G05120, Helicase protein with RING/U-box domain-containing protein: ChIP-seq (seedling)
- AT1G05440, C-8 sterol isomerase: ChIP-seq (seedling)
- NTMC2T2.1 (AT1G05500), Calcium-dependent lipid-binding (CaLB domain) family protein: ChIP-seq (seedling)
- ATX2 (AT1G05830), trithorax-like protein 2: ChIP-seq (seedling)
- AT1G05835, PHD finger protein: ChIP-seq (seedling)
- AT1G06020, pfkB-like carbohydrate kinase family protein: ChIP-seq (seedling)
- AT1G06200, Peptidase S24/S26A/S26B/S26C family protein: ChIP-seq (seedling)
- AT1G06360, Fatty acid desaturase family protein: ChIP-seq (seedling)
- AT1G06500, uncharacterized protein: ChIP-seq (seedling)
- AT1G06650, 2-oxoglutarate (2OG) and Fe(II)-dependent oxygenase superfamily protein: ChIP-seq (seedling)
- AT1G06890, nodulin MtN21 /EamA-like transporter family protein: ChIP-seq (seedling)
- SLP1 (AT1G07010), Calcineurin-like metallo-phosphoesterase superfamily protein: ChIP-seq (seedling)
- MIR847 (AT1G07051), ncRNA: ChIP-seq (seedling)
- AT1G07310, Calcium-dependent lipid-binding (CaLB domain) family protein: ChIP-seq (seedling)
- RPL4 (AT1G07320), ribosomal protein L4: ChIP-seq (seedling)
- AT1G07470, Transcription factor IIA, alpha/beta subunit: ChIP-seq (seedling)
- AT1G07480, Transcription factor IIA, alpha/beta subunit: ChIP-seq (seedling)
- AT1G07500, uncharacterized protein: ChIP-seq (seedling)
- ftsh10 (AT1G07510), FTSH protease 10: ChIP-seq (seedling)
- AT1G07560, Leucine-rich repeat protein kinase family protein: ChIP-seq (seedling)
- AT1G07728, ncRNA: ChIP-seq (seedling)
- LBD1 (AT1G07900), LOB domain-containing protein 1: ChIP-seq (seedling)
- AT1G08210, Eukaryotic aspartyl protease family protein: ChIP-seq (seedling)
- ADT6 (AT1G08250), arogenate dehydratase 6: ChIP-seq (seedling)
- PPCK1 (AT1G08650), phosphoenolpyruvate carboxylase kinase 1: ChIP-seq (seedling)
- EDR1 (AT1G08720), Protein kinase superfamily protein: ChIP-seq (seedling)
- PRA1.E (AT1G08770), prenylated RAB acceptor 1.E: ChIP-seq (seedling)
- AT1G09130, ATP-dependent caseinolytic (Clp) protease/crotonase family protein: ChIP-seq (seedling)
- AT1G09421, ncRNA: ChIP-seq (seedling)
- AT1G09483, myosin heavy chain, cardiac protein: ChIP-seq (seedling)
- LRR XI-23 (AT1G09970), Leucine-rich receptor-like protein kinase family protein: ChIP-seq (seedling)
- AT1G10095, Protein prenylyltransferase superfamily protein: ChIP-seq (seedling)
- FRS11 (AT1G10240), FAR1-related sequence 11: ChIP-seq (seedling)
- GRP23 (AT1G10270), glutamine-rich protein 23: ChIP-seq (seedling)
- GSTU18 (AT1G10360), glutathione S-transferase TAU 18: ChIP-seq (seedling)
- emb2004 (AT1G10510), RNI-like superfamily protein: ChIP-seq (seedling)
- AT1G10530, D-ribose-binding periplasmic protein: ChIP-seq (seedling)
- ACLA-1 (AT1G10670), ATP-citrate lyase A-1: ChIP-seq (seedling)
- AT1G11050, Protein kinase superfamily protein: ChIP-seq (seedling)
- AT1G11070, hydroxyproline-rich glycoprotein family protein: ChIP-seq (seedling)
- AT1G11630, Tetratricopeptide repeat (TPR)-like superfamily protein: ChIP-seq (seedling)
- RBP45B (AT1G11650), RNA-binding (RRM/RBD/RNP motifs) family protein: ChIP-seq (seedling)
- CYP51G1 (AT1G11680), CYTOCHROME P450 51G1: ChIP-seq (seedling)
- AT1G11785, uncharacterized protein: ChIP-seq (seedling)
- AT1G11940, Core-2/I-branching beta-1,6-N-acetylglucosaminyltransferase family protein: ChIP-seq (seedling)
- AT1G12000, Phosphofructokinase family protein: ChIP-seq (seedling)
- NRT1.1 (AT1G12110), nitrate transporter 1.1: ChIP-seq (seedling)
- AT1G12300, Tetratricopeptide repeat (TPR)-like superfamily protein: ChIP-seq (seedling)
- AT1G12490, F-box associated ubiquitination effector family protein: ChIP-seq (seedling)
- AT1G12570, Glucose-methanol-choline (GMC) oxidoreductase family protein: ChIP-seq (seedling)
- RPF1 (AT1G12700), RNA processing FACTOR: ChIP-seq (seedling)
- AT1G12830, nucleolin: ChIP-seq (seedling)
- DET3 (AT1G12840), vacuolar ATP synthase subunit C (VATC) / V-ATPase C subunit / vacuolar proton pump C subunit (DET3): ChIP-seq (seedling)
- CYP71B29 (AT1G13100), cytochrome P450, family 71, subfamily B, polypeptide 29: ChIP-seq (seedling)
- AT1G13195, RING/U-box superfamily protein: ChIP-seq (seedling)
- AT1G13370, Histone superfamily protein: ChIP-seq (seedling)
- ST4B (AT1G13420), sulfotransferase 4B: ChIP-seq (seedling)
- ST4C (AT1G13430), sulfotransferase 4C: ChIP-seq (seedling)
- AT1G13470, hypothetical protein (DUF1262): ChIP-seq (seedling)
- AT1G13730, Nuclear transport factor 2 (NTF2) family protein with RNA binding (RRM-RBD-RNP motifs) domain-containing protein: ChIP-seq (seedling)
- QUL1 (AT1G13860), QUASIMODO2 LIKE 1: ChIP-seq (seedling)
- DRL1 (AT1G13870), KTI12-like, chromatin associated protein: ChIP-seq (seedling)
- FUT8 (AT1G14100), fucosyltransferase 8: ChIP-seq (seedling)
- AT1G14270, CAAX amino terminal protease family protein: ChIP-seq (seedling)
- PKS2 (AT1G14280), phytochrome kinase substrate 2: ChIP-seq (seedling)
- AT1G14500, Ankyrin repeat family protein: ChIP-seq (seedling)
- RDR1 (AT1G14790), RNA-dependent RNA polymerase 1: ChIP-seq (seedling)
- MAP70-4 (AT1G14840), microtubule-associated proteins 70-4: ChIP-seq (seedling)
- AT1G15010, mediator of RNA polymerase II transcription subunit: ChIP-seq (seedling)
- AT1G15090, tRNA-Asn: ChIP-seq (seedling)
- AT1G15250, Zinc-binding ribosomal protein family protein: ChIP-seq (seedling)
- AT1G15260, LOW protein: ATP-dependent RNA helicase-like protein: ChIP-seq (seedling)
- AT1G15290, Tetratricopeptide repeat (TPR)-like superfamily protein: ChIP-seq (seedling)
- AT1G15320, seed dormancy control protein: ChIP-seq (seedling)
- AT1G15350, DUF4050 family protein: ChIP-seq (seedling)
- AT1G15840, uncharacterized protein: ChIP-seq (seedling)
- ADAP (AT1G16060), ARIA-interacting double AP2 domain protein: ChIP-seq (seedling)
- TLP8 (AT1G16070), tubby like protein 8: ChIP-seq (seedling)
- AT1G16080, nuclear protein: ChIP-seq (seedling)
- PAB1 (AT1G16470), poly(A) binding protein 1: ChIP-seq (seedling)
- AT1G16790, ribosomal protein-like protein: ChIP-seq (seedling)
- RABA1b (AT1G16920), RAB GTPase homolog A1B: ChIP-seq (seedling)
- GSTU26 (AT1G17190), glutathione S-transferase tau 26: ChIP-seq (seedling)
- ILP1 (AT1G17210), IAP-like protein 1: ChIP-seq (seedling)
- FUG1 (AT1G17220), Translation initiation factor 2, small GTP-binding protein: ChIP-seq (seedling)
- AT1G17345, SAUR-like auxin-responsive protein family: ChIP-seq (seedling)
- AT1G17400, uncharacterized protein: ChIP-seq (seedling)
- AT1G17430, alpha/beta-Hydrolases superfamily protein: ChIP-seq (seedling)
- EER4 (AT1G17440), Transcription initiation factor TFIID subunit A: ChIP-seq (seedling)
- AT1G17450, B-block binding subunit of TFIIIC: ChIP-seq (seedling)
- ELF4-L4 (AT1G17455), ELF4-like 4: ChIP-seq (seedling)
- HLL (AT1G17560), Ribosomal protein L14p/L23e family protein: ChIP-seq (seedling)
- AT1G17620, Late embryogenesis abundant (LEA) hydroxyproline-rich glycoprotein family: ChIP-seq (seedling)
- ATB BETA (AT1G17720), Protein phosphatase 2A, regulatory subunit PR55: ChIP-seq (seedling)
- AT1G17850, Rhodanese/Cell cycle control phosphatase superfamily protein: ChIP-seq (seedling)
- AT1G17860, Kunitz family trypsin and protease inhibitor protein: ChIP-seq (seedling)
- EGY3 (AT1G17870), ethylene-dependent gravitropism-deficient and yellow-green-like 3: ChIP-seq (seedling)
- GER2 (AT1G17890), NAD(P)-binding Rossmann-fold superfamily protein: ChIP-seq (seedling)
- AT1G18382, ncRNA: ChIP-seq (seedling)
- AT1G18940, Nodulin-like / Major Facilitator Superfamily protein: ChIP-seq (seedling)
- AT1G19540, NmrA-like negative transcriptional regulator family protein: ChIP-seq (seedling)
- GAMMA CA1 (AT1G19580), gamma carbonic anhydrase 1: ChIP-seq (seedling)
- AT1G19740, ATP-dependent protease La (LON) domain protein: ChIP-seq (seedling)
- AT1G19980, cytomatrix protein-like protein: ChIP-seq (seedling)
- AT1G20225, Thioredoxin superfamily protein: ChIP-seq (seedling)
- AT1G20490, AMP-dependent synthetase and ligase family protein: ChIP-seq (seedling)
- AT1G20515, ncRNA: ChIP-seq (seedling)
- AT1G20770, coiled-coil protein: ChIP-seq (seedling)
- AT1G20816, outer envelope pore-like protein: ChIP-seq (seedling)
- MCD1 (AT1G20830), multiple chloroplast division site 1: ChIP-seq (seedling)
- AT1G21580, Zinc finger C-x8-C-x5-C-x3-H type family protein: ChIP-seq (seedling)
- EMB1968 (AT1G21690), ATPase family associated with various cellular activities (AAA): ChIP-seq (seedling)
- ZYP1a (AT1G22260), Myosin heavy chain-related protein: ChIP-seq (seedling)
- GRF10 (AT1G22300), general regulatory factor 10: ChIP-seq (seedling)
- AT1G22520, MICOS complex subunit Mic10-like protein (DUF543): ChIP-seq (seedling)
- SPDS1 (AT1G23820), spermidine synthase: ChIP-seq (seedling)
- UGT74B1 (AT1G24100), UDP-glucosyl transferase 74B1: ChIP-seq (seedling)
- SOG1 (AT1G25580), NAC (No Apical Meristem) domain transcriptional regulator superfamily protein: ChIP-seq (seedling)
- AT1G26420, FAD-binding Berberine family protein: ChIP-seq (seedling)
- AT1G26430, tRNA-Asn: ChIP-seq (seedling)
- AT1G26580, ELM2 domain protein: ChIP-seq (seedling)
- EXPA10 (AT1G26770), expansin A10: ChIP-seq (seedling)
- MYB117 (AT1G26780), myb domain protein 117: ChIP-seq (seedling)
- AT1G27470, transducin family protein / WD-40 repeat family protein: ChIP-seq (seedling)
- STZ (AT1G27730), salt tolerance zinc finger: ChIP-seq (seedling)
- ACA1 (AT1G27770), autoinhibited Ca2+-ATPase 1: ChIP-seq (seedling)
- LTPG1 (AT1G27950), glycosylphosphatidylinositol-anchored lipid protein transfer 1: ChIP-seq (seedling)
- AT1G28070, ATP-dependent RNA helicase: ChIP-seq (seedling)
- NSL1 (AT1G28380), MAC/Perforin domain-containing protein: ChIP-seq (seedling)
- HSL1 (AT1G28440), HAESA-like 1: ChIP-seq (seedling)
- AT1G28570, SGNH hydrolase-type esterase superfamily protein: ChIP-seq (seedling)
- AT1G28640, GDSL-like Lipase/Acylhydrolase superfamily protein: ChIP-seq (seedling)
- AT1G29025, Calcium-binding EF-hand family protein: ChIP-seq (seedling)
- AT1G29460, SAUR-like auxin-responsive protein family: ChIP-seq (seedling)
- AT1G29465, uncharacterized protein: ChIP-seq (seedling)
- AT1G29500, SAUR-like auxin-responsive protein family: ChIP-seq (seedling)
- AT1G29880, glycyl-tRNA synthetase / glycine-tRNA ligase: ChIP-seq (seedling)
- CAB2 (AT1G29920), chlorophyll A/B-binding protein 2: ChIP-seq (seedling)
- AT1G30290, Tetratricopeptide repeat (TPR)-like superfamily protein: ChIP-seq (seedling)
- AT1G30660, nucleic acid binding protein: ChIP-seq (seedling)
- AT1G30680, toprim domain-containing protein: ChIP-seq (seedling)
- PUT1 (AT1G31820), Amino acid permease family protein: ChIP-seq (seedling)
- AT1G31870, pre-mRNA-splicing factor of RES complex protein: ChIP-seq (seedling)
- AT1G33102, uncharacterized protein: ChIP-seq (seedling)
- AT1G33250, beta-1,3-n-acetylglucosaminyltransferase radical fringe protein, putative (DUF604): ChIP-seq (seedling)
- NAC017 (AT1G34190), NAC domain containing protein 17: ChIP-seq (seedling)
- AT1G34640, peptidase: ChIP-seq (seedling)
- AT1G35210, uncharacterized protein: ChIP-seq (seedling)
- AT1G35250, Thioesterase superfamily protein: ChIP-seq (seedling)
- AT1G35350, EXS (ERD1/XPR1/SYG1) family protein: ChIP-seq (seedling)
- AT1G36622, uncharacterized protein: ChIP-seq (seedling)
- AT1G41875: ChIP-seq (seedling)
- RAP2.6 (AT1G43160), uncharacterized protein: ChIP-seq (seedling)
- AT1G43610, Haloacid dehalogenase-like hydrolase (HAD) superfamily protein: ChIP-seq (seedling)
- AT1G43910, P-loop containing nucleoside triphosphate hydrolases superfamily protein: ChIP-seq (seedling)
- AT1G44050, Cysteine/Histidine-rich C1 domain family protein: ChIP-seq (seedling)
- CYCA1;1 (AT1G44110), Cyclin A1;1: ChIP-seq (seedling)
- AT1G44160, HSP40/DnaJ peptide-binding protein: ChIP-seq (seedling)
- AT1G44830, Integrase-type DNA-binding superfamily protein: ChIP-seq (seedling)
- TRX5 (AT1G45145), thioredoxin H-type 5: ChIP-seq (seedling)
- AT1G45248, Nucleolar histone methyltransferase-related protein: ChIP-seq (seedling)
- AT1G47380, Protein phosphatase 2C family protein: ChIP-seq (seedling)
- AT1G47610, Transducin/WD40 repeat-like superfamily protein: ChIP-seq (seedling)
- AT1G47980, desiccation-like protein: ChIP-seq (seedling)
- PER1 (AT1G48130), 1-cysteine peroxiredoxin 1: ChIP-seq (seedling)
- NPSN12 (AT1G48240), Putative plant snare 12: ChIP-seq (seedling)
- DHNAT1 (AT1G48320), Thioesterase superfamily protein: ChIP-seq (seedling)
- GLN1;5 (AT1G48470), glutamine synthetase 1;5: ChIP-seq (seedling)
- AT1G48540, Outer arm dynein light chain 1 protein: ChIP-seq (seedling)
- AT1G49220, RING/U-box superfamily protein: ChIP-seq (seedling)
- AT1G49230, RING/U-box superfamily protein: ChIP-seq (seedling)
- FUT12 (AT1G49710), fucosyltransferase 12: ChIP-seq (seedling)
- AT1G49850, RING/U-box superfamily protein: ChIP-seq (seedling)
- AT1G49870, myosin-2 heavy chain-like protein: ChIP-seq (seedling)
- AT1G50270, Pentatricopeptide repeat (PPR) superfamily protein: ChIP-seq (seedling)
- AT1G50830, Aminotransferase-like, plant mobile domain family protein: ChIP-seq (seedling)
- AT1G50910, uncharacterized protein: ChIP-seq (seedling)
- AT1G50920, Nucleolar GTP-binding protein: ChIP-seq (seedling)
- LEA7 (AT1G52690), Late embryogenesis abundant protein (LEA) family protein: ChIP-seq (seedling)
- AT1G53080, Legume lectin family protein: ChIP-seq (seedling)
- AT1G53450, epstein-barr nuclear antigen: ChIP-seq (seedling)
- AT1G53600, Tetratricopeptide repeat (TPR)-like superfamily protein: ChIP-seq (seedling)
- PAE1 (AT1G53850), 20S proteasome alpha subunit E1: ChIP-seq (seedling)
- GLIP5 (AT1G53920), GDSL-motif lipase 5: ChIP-seq (seedling)
- AT1G54640, F-box family protein-like protein: ChIP-seq (seedling)
- AT1G54860, Glycoprotein membrane precursor GPI-anchored: ChIP-seq (seedling)
- AT1G54870, NAD(P)-binding Rossmann-fold superfamily protein: ChIP-seq (seedling)
- AT1G55450, S-adenosyl-L-methionine-dependent methyltransferases superfamily protein: ChIP-seq (seedling)
- AT1G55590, RNI-like superfamily protein: ChIP-seq (seedling)
- AT1G55690, Sec14p-like phosphatidylinositol transfer family protein: ChIP-seq (seedling)
- AT1G55800, uncharacterized protein: ChIP-seq (seedling)
- AT1G55820, lysine-specific demethylase, putative (DUF1296): ChIP-seq (seedling)
- AT1G56040, HEAT/U-box protein: ChIP-seq (seedling)
- AT1G56045, Ribosomal protein L41 family: ChIP-seq (seedling)
- AT1G56085, Cyclophilin: ChIP-seq (seedling)
- AT1G56140, Leucine-rich repeat transmembrane protein kinase: ChIP-seq (seedling)
- AT1G57980, Nucleotide-sugar transporter family protein: ChIP-seq (seedling)
- AT1G58037, Cysteine/Histidine-rich C1 domain family protein: ChIP-seq (seedling)
- SAB (AT1G58250), HYPERSENSITIVE TO PI STARVATION 4: ChIP-seq (seedling)
- PEN3 (AT1G59870), ABC-2 and Plant PDR ABC-type transporter family protein: ChIP-seq (seedling)
- AT1G59950, NAD(P)-linked oxidoreductase superfamily protein: ChIP-seq (seedling)
- AT1G60200, splicing factor PWI domain-containing protein / RNA recognition motif (RRM)-containing protein: ChIP-seq (seedling)
- AT1G60630, Leucine-rich repeat protein kinase family protein: ChIP-seq (seedling)
- AT1G60970, SNARE-like superfamily protein: ChIP-seq (seedling)
- AT1G61667, serine protease, putative (Protein of unknown function, DUF538): ChIP-seq (seedling)
- AT1G61750, Receptor-like protein kinase-related family protein: ChIP-seq (seedling)
- AT1G63730, Disease resistance protein (TIR-NBS-LRR class) family: ChIP-seq (seedling)
- AT1G64020, Serine protease inhibitor (SERPIN) family protein: ChIP-seq (seedling)
- VHA-E3 (AT1G64200), vacuolar H+-ATPase subunit E isoform 3: ChIP-seq (seedling)
- TOM7-2 (AT1G64220), translocase of outer membrane 7 kDa subunit 2: ChIP-seq (seedling)
- AT1G64625, Serine/threonine-protein kinase WNK (With No Lysine)-like protein: ChIP-seq (seedling)
- CYP89A2 (AT1G64900), cytochrome P450, family 89, subfamily A, polypeptide 2: ChIP-seq (seedling)
- CDI (AT1G64980), Nucleotide-diphospho-sugar transferases superfamily protein: ChIP-seq (seedling)
- AT1G65690, Late embryogenesis abundant (LEA) hydroxyproline-rich glycoprotein family: ChIP-seq (seedling)
- AT1G66250, O-Glycosyl hydrolases family 17 protein: ChIP-seq (seedling)
- WRKY67 (AT1G66550), WRKY DNA-binding protein 67: ChIP-seq (seedling)
- AT1G66780, MATE efflux family protein: ChIP-seq (seedling)
- AT1G66830, Leucine-rich repeat protein kinase family protein: ChIP-seq (seedling)
- AT1G67460, Minichromosome maintenance (MCM2/3/5) family protein: ChIP-seq (seedling)
- AT1G67470, Protein kinase superfamily protein: ChIP-seq (seedling)
- LOX6 (AT1G67560), PLAT/LH2 domain-containing lipoxygenase family protein: ChIP-seq (seedling)
- PSBY (AT1G67740), photosystem II BY: ChIP-seq (seedling)
- AT1G67856, RING/U-box superfamily protein: ChIP-seq (seedling)
- KCS6 (AT1G68530), 3-ketoacyl-CoA synthase 6: ChIP-seq (seedling)
- AT1G69572, ncRNA: ChIP-seq (seedling)
- RPL34 (AT1G69620), ribosomal protein L34: ChIP-seq (seedling)
- AT1G69710, Regulator of chromosome condensation (RCC1) family with FYVE zinc finger domain-containing protein: ChIP-seq (seedling)
- FH8 (AT1G70140), formin 8: ChIP-seq (seedling)
- ENT1 (AT1G70330), equilibrative nucleotide transporter 1: ChIP-seq (seedling)
- TAA1 (AT1G70560), uncharacterized protein: ChIP-seq (seedling)
- AT1G70600, Ribosomal protein L18e/L15 superfamily protein: ChIP-seq (seedling)
- ABCB26 (AT1G70610), transporter associated with antigen processing protein 1: ChIP-seq (seedling)
- AT1G70780, uncharacterized protein: ChIP-seq (seedling)
- AT1G70782: ChIP-seq (seedling)
- RSW10 (AT1G71100), Ribose 5-phosphate isomerase, type A protein: ChIP-seq (seedling)
- SUC1 (AT1G71880), sucrose-proton symporter 1: ChIP-seq (seedling)
- AT1G72100, late embryogenesis abundant domain-containing protein / LEA domain-containing protein: ChIP-seq (seedling)
- AT1G72250, Di-glucose binding protein with Kinesin motor domain-containing protein: ChIP-seq (seedling)
- AT1G72500, inter alpha-trypsin inhibitor, heavy chain-like protein: ChIP-seq (seedling)
- AT1G72570, Integrase-type DNA-binding superfamily protein: ChIP-seq (seedling)
- BEE3 (AT1G73830), BR enhanced expression 3: ChIP-seq (seedling)
- AT1G73860, P-loop containing nucleoside triphosphate hydrolases superfamily protein: ChIP-seq (seedling)
- MYB122 (AT1G74080), myb domain protein 122: ChIP-seq (seedling)
- AT1G74470, Pyridine nucleotide-disulfide oxidoreductase family protein: ChIP-seq (seedling)
- AT1G75200, flavodoxin family protein / radical SAM domain-containing protein: ChIP-seq (seedling)
- SKP1 (AT1G75950), S phase kinase-associated protein 1: ChIP-seq (seedling)
- AT1G76020, Thioredoxin superfamily protein: ChIP-seq (seedling)
- AT1G76220, hypothetical protein (DUF241): ChIP-seq (seedling)
- AT1G76570, Chlorophyll A-B binding family protein: ChIP-seq (seedling)
- AT1G76700, DNAJ heat shock N-terminal domain-containing protein: ChIP-seq (seedling)
- COG0212 (AT1G76730), NagB/RpiA/CoA transferase-like superfamily protein: ChIP-seq (seedling)
- AT1G76940, RNA-binding (RRM/RBD/RNP motifs) family protein: ChIP-seq (seedling)
- AT1G76980, patatin-like phospholipase domain protein: ChIP-seq (seedling)
- AT1G77200, Integrase-type DNA-binding superfamily protein: ChIP-seq (seedling)
- GSTU22 (AT1G78340), glutathione S-transferase TAU 22: ChIP-seq (seedling)
- AT1G78895, Reticulon family protein: ChIP-seq (seedling)
- AT1G78915, Tetratricopeptide repeat (TPR)-like superfamily protein: ChIP-seq (seedling)
- NUA (AT1G79280), nuclear pore anchor: ChIP-seq (seedling)
- MC7 (AT1G79310), metacaspase 7: ChIP-seq (seedling)
- EMB1135 (AT1G79350), RING/FYVE/PHD zinc finger superfamily protein: ChIP-seq (seedling)
- NHX6 (AT1G79610), Na+/H+ antiporter 6: ChIP-seq (seedling)
- GL2 (AT1G79840), HD-ZIP IV family of homeobox-leucine zipper protein with lipid-binding START domain-containing protein: ChIP-seq (seedling)
- PP2-B11 (AT1G80110), phloem protein 2-B11: ChIP-seq (seedling)
- AT1G80130, Tetratricopeptide repeat (TPR)-like superfamily protein: ChIP-seq (seedling)
- PTAC17 (AT1G80480), plastid transcriptionally active 17: ChIP-seq (seedling)
- AT2G01080, Late embryogenesis abundant (LEA) hydroxyproline-rich glycoprotein family: ChIP-seq (seedling)
- RPI2 (AT2G01290), ribose-5-phosphate isomerase 2: ChIP-seq (seedling)
- ABCG7 (AT2G01320), ABC-2 type transporter family protein: ChIP-seq (seedling)
- AT2G01720, Ribophorin I: ChIP-seq (seedling)
- AT2G01920, ENTH/VHS/GAT family protein: ChIP-seq (seedling)
- SOS1 (AT2G01980), sodium proton exchanger, putative (NHX7) (SOS1): ChIP-seq (seedling)
- LCR69 (AT2G02100), low-molecular-weight cysteine-rich 69: ChIP-seq (seedling)
- AT2G02440, uncharacterized protein: ChIP-seq (seedling)
- AT2G02680, Cysteine/Histidine-rich C1 domain family protein: ChIP-seq (seedling)
- AT2G02750, Pentatricopeptide repeat (PPR) superfamily protein: ChIP-seq (seedling)
- MED8 (AT2G03070), mediator subunit 8: ChIP-seq (seedling)
- AT2G03550, alpha/beta-Hydrolases superfamily protein: ChIP-seq (seedling)
- AT2G03690, coenzyme Q biosynthesis Coq4 family protein / ubiquinone biosynthesis Coq4 family protein: ChIP-seq (seedling)
- AT2G03740, late embryogenesis abundant domain-containing protein / LEA domain-containing protein: ChIP-seq (seedling)
- AT2G03750, P-loop containing nucleoside triphosphate hydrolases superfamily protein: ChIP-seq (seedling)
- ZIP7 (AT2G04032), zinc transporter 7 precursor: ChIP-seq (seedling)
- AT2G04080, MATE efflux family protein: ChIP-seq (seedling)
- AT2G04100, MATE efflux family protein: ChIP-seq (seedling)
- AT2G04850, Auxin-responsive family protein: ChIP-seq (seedling)
- ZAP1 (AT2G04880), zinc-dependent activator protein-1: ChIP-seq (seedling)
- AT2G05185, uncharacterized protein: ChIP-seq (seedling)
- GRP3S (AT2G05380), glycine-rich protein 3 short isoform: ChIP-seq (seedling)
- AT2G05812, ncRNA: ChIP-seq (seedling)
- ABCC13 (AT2G07680), multidrug resistance-associated protein 11: ChIP-seq (seedling)
- AT2G09990, Ribosomal protein S5 domain 2-like superfamily protein: ChIP-seq (seedling)
- ABCG5 (AT2G13610), ABC-2 type transporter family protein: ChIP-seq (seedling)
- AT2G13660, uncharacterized protein: ChIP-seq (seedling)
- AT2G14510, Leucine-rich repeat protein kinase family protein: ChIP-seq (seedling)
- GH3.1 (AT2G14960), Auxin-responsive GH3 family protein: ChIP-seq (seedling)
- SQN (AT2G15790), peptidyl-prolyl cis-trans isomerase / cyclophilin-40 (CYP40) / rotamase: ChIP-seq (seedling)
- AT2G15830, uncharacterized protein: ChIP-seq (seedling)
- EXL5 (AT2G17230), EXORDIUM like 5: ChIP-seq (seedling)
- AT2G17295, ncRNA: ChIP-seq (seedling)
- ATSERAT3;1 (AT2G17640), Trimeric LpxA-like enzymes superfamily protein: ChIP-seq (seedling)
- AT2G17670, Tetratricopeptide repeat (TPR)-like superfamily protein: ChIP-seq (seedling)
- MCA2 (AT2G17780), PLAC8 family protein: ChIP-seq (seedling)
- AT2G17850, Rhodanese/Cell cycle control phosphatase superfamily protein: ChIP-seq (seedling)
- AT2G17975, zinc finger (Ran-binding) family protein: ChIP-seq (seedling)
- SDH1-2 (AT2G18450), succinate dehydrogenase 1-2: ChIP-seq (seedling)
- AT2G18890, Protein kinase superfamily protein: ChIP-seq (seedling)
- AT2G19320, uncharacterized protein: ChIP-seq (seedling)
- AT2G19650, Cysteine/Histidine-rich C1 domain family protein: ChIP-seq (seedling)
- PRF5 (AT2G19770), profilin 5: ChIP-seq (seedling)
- AT2G19870, tRNA/rRNA methyltransferase (SpoU) family protein: ChIP-seq (seedling)
- AT2G20142, Toll-Interleukin-Resistance (TIR) domain family protein: ChIP-seq (seedling)
- AT2G20835, uncharacterized protein: ChIP-seq (seedling)
- AT2G20950, phospholipase-like protein (PEARLI 4) family protein: ChIP-seq (seedling)
- AT2G21210, SAUR-like auxin-responsive protein family: ChIP-seq (seedling)
- LEA (AT2G21490), dehydrin LEA: ChIP-seq (seedling)
- AT2G21500, RING/U-box superfamily protein: ChIP-seq (seedling)
- UBA1A (AT2G22090), RNA-binding (RRM/RBD/RNP motifs) family protein: ChIP-seq (seedling)
- AT2G22530, Alkaline-phosphatase-like family protein: ChIP-seq (seedling)
- AT2G22650, FAD-dependent oxidoreductase family protein: ChIP-seq (seedling)
- AT2G22660, DNA-binding protein, putative (duplicated DUF1399): ChIP-seq (seedling)
- NAGS1 (AT2G22910), N-acetyl-l-glutamate synthase 1: ChIP-seq (seedling)
- AT2G22930, UDP-Glycosyltransferase superfamily protein: ChIP-seq (seedling)
- AtMT4b (AT2G23240), Plant EC metallothionein-like protein, family 15: ChIP-seq (seedling)
- WRKY15 (AT2G23320), WRKY DNA-binding protein 15: ChIP-seq (seedling)
- AT2G23370, cyclin delta-3: ChIP-seq (seedling)
- CLF (AT2G23380), SET domain-containing protein: ChIP-seq (seedling)
- AT2G23390, acyl-CoA: ChIP-seq (seedling)
- ACL (AT2G23600), acetone-cyanohydrin lyase: ChIP-seq (seedling)
- MES3 (AT2G23610), methyl esterase 3: ChIP-seq (seedling)
- RTNLB13 (AT2G23640), Reticulan like protein B13: ChIP-seq (seedling)
- YCF37 (AT2G23670), homolog of Synechocystis YCF37: ChIP-seq (seedling)
- LYK4 (AT2G23770), protein kinase family protein / peptidoglycan-binding LysM domain-containing protein: ChIP-seq (seedling)
- PRPL35 (AT2G24090), Ribosomal protein L35: ChIP-seq (seedling)
- PUP5 (AT2G24220), purine permease 5: ChIP-seq (seedling)
- COL3 (AT2G24790), CONSTANS-like 3: ChIP-seq (seedling)
- AT2G24800, Peroxidase superfamily protein: ChIP-seq (seedling)
- AT2G24860, DnaJ/Hsp40 cysteine-rich domain superfamily protein: ChIP-seq (seedling)
- CESA10 (AT2G25540), cellulose synthase A catalytic subunit 3 UDP-forming-like protein: ChIP-seq (seedling)
- GLDP2 (AT2G26080), glycine decarboxylase P-protein 2: ChIP-seq (seedling)
- ftsh4 (AT2G26140), FTSH protease 4: ChIP-seq (seedling)
- HSFA2 (AT2G26150), heat shock transcription factor A2: ChIP-seq (seedling)
- MIR825 (AT2G26211), ncRNA: ChIP-seq (seedling)
- AT2G26500, cytochrome b6f complex subunit (petM): ChIP-seq (seedling)
- AT2G26600, Glycosyl hydrolase superfamily protein: ChIP-seq (seedling)
- PID2 (AT2G26700), AGC (cAMP-dependent, cGMP-dependent and protein kinase C) kinase family protein: ChIP-seq (seedling)
- CYP705A9 (AT2G27010), cytochrome P450, family 705, subfamily A, polypeptide 9: ChIP-seq (seedling)
- SKD1 (AT2G27600), AAA-type ATPase family protein: ChIP-seq (seedling)
- AT2G28080, UDP-Glycosyltransferase superfamily protein: ChIP-seq (seedling)
- FRU (AT2G28160), FER-like regulator of iron uptake: ChIP-seq (seedling)
- AT2G28460, Cysteine/Histidine-rich C1 domain family protein: ChIP-seq (seedling)
- AT2G28625, uncharacterized protein: ChIP-seq (seedling)
- CYP707A2 (AT2G29090), cytochrome P450, family 707, subfamily A, polypeptide 2: ChIP-seq (seedling)
- HAI3 (AT2G29380), highly ABA-induced PP2C protein 3: ChIP-seq (seedling)
- GSTU7 (AT2G29420), glutathione S-transferase tau 7: ChIP-seq (seedling)
- UGT71C2 (AT2G29740), UDP-glucosyl transferase 71C2: ChIP-seq (seedling)

Regulon: GBF2 regulon
Regulator gene: AT4G01120, G-box binding factor 2
